ethanol degradation I

Source: MetaCyc pathway diagram

Identifier: ETOH-ACETYLCOA-ANA-PWY

Processes:
1. ethanol + NAD+ <=> NADH + acetaldehyde + H+
   catalysed by: alcohol dehydrogenase 2 (inhibited by N-isopropylformamide, a sulfoxide, 4-methylpyrazole); alcohol dehydrogenase; alcohol dehydrogenase I; alcohol dehydrogenase III; alcohol dehydrogenase (inhibited by pyrazole); AdhE; alcohol dehydrogenase V; UDPGDH; Adh; EutG; alcohol dehydrogenase II; FadH (needs or is activated by Zn2+) (inhibited by EDTA); 133318 [chloroplast]; AdhP (inhibited by 4-methylpyrazole, pyrazole); FurX
2. coenzyme A + acetaldehyde + NAD+ <=> H+ + NADH + acetyl-CoA
   catalysed by: AdhE (needs or is activated by 3-pyridinecarboxaldehyde adenine dinucleotide, a thiol, Fe2+, NAD+) (inhibited by guaiacol, ADP-D-ribose, AMP, benzaldehyde); TodI; aldehyde dehydrogenase; CmtH; AdhE; 133318 [chloroplast]; acetaldehyde dehydrogenase; MhpF; DmpF; EutE
